astaxanthine
Bos taurus, Comparative Toxicogenomics Database, MeSH C005948

Interactions in context:
- astaxanthine inhibits the reaction [lipopolysaccharide, E coli O55-B5 results in decreased activity of CAT protein] (PMID 32770857)
- astaxanthine inhibits the reaction [lipopolysaccharide, E coli O55-B5 results in increased secretion of CCL2 protein] (PMID 32770857)
- astaxanthine inhibits the reaction [lipopolysaccharide, E coli O55-B5 results in increased expression of CRP protein] (PMID 32770857)
- astaxanthine inhibits the reaction [lipopolysaccharide, E coli O55-B5 results in increased expression of CSF2 protein] (PMID 32770857)
- astaxanthine inhibits the reaction [lipopolysaccharide, E coli O55-B5 results in increased expression of CXCL8 protein] (PMID 32770857)
- astaxanthine inhibits the reaction [lipopolysaccharide, E coli O55-B5 results in increased expression of HDAC1 mRNA] (PMID 32770857)
- astaxanthine inhibits the reaction [lipopolysaccharide, E coli O55-B5 results in increased expression of HDAC2 mRNA] (PMID 32770857)
- astaxanthine inhibits the reaction [lipopolysaccharide, E coli O55-B5 results in increased expression of HDAC2 protein] (PMID 32770857)
- astaxanthine inhibits the reaction [lipopolysaccharide, E coli O55-B5 results in increased expression of HDAC3 mRNA] (PMID 32770857)
- astaxanthine inhibits the reaction [lipopolysaccharide, E coli O55-B5 results in increased expression of HDAC6 mRNA] (PMID 32770857)
- astaxanthine inhibits the reaction [lipopolysaccharide, E coli O55-B5 results in increased expression of HDAC7 mRNA] (PMID 32770857)
- astaxanthine inhibits the reaction [lipopolysaccharide, E coli O55-B5 results in increased secretion of IFNG protein] (PMID 32770857)
- astaxanthine inhibits the reaction [lipopolysaccharide, E coli O55-B5 results in decreased secretion of IL10 protein] (PMID 32770857)
- astaxanthine inhibits the reaction [lipopolysaccharide, E coli O55-B5 results in increased expression of IL17A protein] (PMID 32770857)
- astaxanthine inhibits the reaction [lipopolysaccharide, E coli O55-B5 results in increased expression of IL22 protein] (PMID 32770857)
- astaxanthine inhibits the reaction [lipopolysaccharide, E coli O55-B5 results in decreased expression of IL4 protein] (PMID 32770857)
- astaxanthine inhibits the reaction [lipopolysaccharide, E coli O55-B5 results in increased expression of and results in increased secretion of IL6 protein] (PMID 32770857)
- astaxanthine inhibits the reaction [lipopolysaccharide, E coli O55-B5 results in increased expression of PTX3 mRNA] (PMID 32770857)
- astaxanthine inhibits the reaction [lipopolysaccharide, E coli O55-B5 results in increased expression of TGFB1 protein] (PMID 32770857)
- astaxanthine inhibits the reaction [lipopolysaccharide, E coli O55-B5 results in increased secretion of TNF protein] (PMID 32770857)

Effects on cell and tissue processes:
- astaxanthine inhibits the reaction [[lipopolysaccharide, E coli O55-B5 affects glutathione metabolic process] which results in decreased abundance of Glutathione], in Mammary Glands, Animal, Epithelial Cells, Cells, Cultured (PMID 32770857)
- astaxanthine inhibits the reaction [lipopolysaccharide, E coli O55-B5 results in decreased histone acetyltransferase activity], in Mammary Glands, Animal, Epithelial Cells, Cells, Cultured (PMID 32770857)
- astaxanthine inhibits the reaction [lipopolysaccharide, E coli O55-B5 results in increased histone deacetylase activity], in Mammary Glands, Animal, Epithelial Cells, Cells, Cultured (PMID 32770857)
- astaxanthine inhibits the reaction [[lipopolysaccharide, E coli O55-B5 affects lipid catabolic process] which results in increased abundance of Malondialdehyde], in Mammary Glands, Animal, Epithelial Cells, Cells, Cultured (PMID 32770857)
- astaxanthine inhibits the reaction [[lipopolysaccharide, E coli O55-B5 affects nitric oxide metabolic process] which results in increased abundance of Nitric Oxide], in Mammary Glands, Animal, Epithelial Cells, Cells, Cultured (PMID 32770857)
- astaxanthine inhibits the reaction [lipopolysaccharide, E coli O55-B5 results in decreased superoxide dismutase activity], in Mammary Glands, Animal, Epithelial Cells, Cells, Cultured (PMID 32770857)
